Galactose metabolism in Mycobacterium bovis (strain BCG / Pasteur 1173P2)

Class: Carbohydrate metabolism

Member: Galactokinase, gene galK (BCG_0666), UniProt A1KG98, EC 2.7.1.6
  alpha-D-galactose + ATP = alpha-D-galactose 1-phosphate + ADP + H(+) [RHEA:13553]
  Location: Cytoplasm
  Evidence for the pathway: by sequence model
